Type: complex
Organism: Homo sapiens

Targets:
- [this complex] up-regulates the activity of C5 by cleavage at Arg751, Arg677. PMID 26489954

Regulator: C5 convertase complex (C3bBbC3b)
Identifier: SIGNOR-C315
Members: C3, C3 convertase complex (C3bBb)